grk5 (ZFIN:ZDB-GENE-091204-274)
Organism: Danio rerio
Type: Gene Ontology causal activity model

Annotated activities:
- grk5 acts causally upstream of or within heart development [mutant phenotype: PMID 25104355]
- grk5 acts causally upstream of or within positive regulation of Wnt signaling pathway [mutant phenotype: PMID 19801552]
- grk5 acts causally upstream of or within regulation of heart contraction [mutant phenotype: PMID 25104355]